PLEKHJ1 (pleckstrin homology domain containing, family J member 1)
Signalling relations curated in SPIKE. Organism: Homo sapiens.

- Interacts with: KRT33B (Y2H) [PMID 17145710, 17353931]; PINX1 (IP) [PMID 17353931]